Organism: Rhodopseudomonas palustris (strain HaA2)

Sub-pathway: malonyl-CoA from acetyl-CoA
Step 1 of 1: Acetyl-coenzyme A carboxylase carboxyl transferase subunit alpha, gene accA (RPB_0532), UniProt Q2J2R7, EC 2.1.3.15
  N(6)-carboxybiotinyl-L-lysyl-[protein] + acetyl-CoA = N(6)-biotinyl-L-lysyl-[protein] + malonyl-CoA [RHEA:54728]
  Location: Cytoplasm
  Evidence for the pathway: by sequence model
Step 1 of 1: Acetyl-coenzyme A carboxylase carboxyl transferase subunit beta, gene accD (RPB_0633), UniProt Q2J2G6, EC 2.1.3.15
  N(6)-carboxybiotinyl-L-lysyl-[protein] + acetyl-CoA = N(6)-biotinyl-L-lysyl-[protein] + malonyl-CoA [RHEA:54728]
  Location: Cytoplasm
  Evidence for the pathway: by sequence model

Pathway: malonyl-CoA biosynthesis (lipid metabolism) in Rhodopseudomonas palustris (strain HaA2).
